Protoheme biosynthesis in Coxiella burnetii (strain Dugway 5J108-111)

Class: Porphyrin-containing compound metabolism

Sub-pathway: protoheme from protoporphyrin-IX
Step 1 of 1: Ferrochelatase, gene hemH (CBUD_2060), UniProt A9KGX9, EC 4.98.1.1
  heme b + 2 H(+) = protoporphyrin IX + Fe(2+) [RHEA:22584]
  Location: Cytoplasm
  Function: Catalyzes the ferrous insertion into protoporphyrin IX.
  Evidence for the pathway: by sequence model
